Possible Homo sapiens genes, matched automatically to the figure's text: SUMO1, SENP1, PIAS1

Caption: Schematic diagram summarizing the bidirectional role of PIAS1 in regulating JNK-dependent oxidative stress responses. PIAS1 is a target as well as a negative regulator of the activated JNK pathway in HESCs exposed to ROS. PIAS1 also drives the associated hypersumoylation response and inhibits the expression of defense genes, and thereby promotes oxidative apoptosis in HESCs.
Paper: The SUMO E3-ligase PIAS1 couples reactive oxygen species-dependent JNK activation to oxidative cell death. Beatriz B. Leitao, et al. FASEB J. 2011 Oct;25(10):3416-3425. PMC3177572, F6
Pathway figure: Schematic diagram summarizing the bidirectional role of PIAS1 in regulating JNK-dependent oxidative stress responses
